Regulation of Tenascin Expression in Bone
Regulation of Tenascin Expression in Bone. Jessica M. Morgan, et al. J Cell Biochem. ;112(11):3354-3363. PMC3196820, Figure 8

A) BMP-2 induces both Smad and MAPK signaling which can drive tenascin expression. We found that p38 and JNK drive TnC expression. We propose p38 and Smads drive TnW expression through a protein intermediate, represented by X. B) Wnt5a induces TnW through p38 and requires a protein intermediate, represented here by Y. We believe that Wnt5a induced TnC occurs through a PLC-dependent pathway independent from NFAT. C) Oscillatory fluid flow induces MAPK signaling, and JNK mediated the induction of TnW, while p38 mediated the TnC response.

Possible Homo sapiens genes, matched automatically to the figure's text: MAPK12, PPP3R1, CA2, MAPK11, MAPK14, MAPK13, MAPK3, PPP3CA, NFATC4, PLCG2, PLCD1, BMP2, PPP3R2, NFATC3, NFATC2, MAPK1, NFAT5, PPP3CC, MAPK8, PLCG1, PPP3CB, PLCB3, NFATC1, PLCB4, MAPK10, PLCB1, TNC, MAPK9, PLCD3, PLCB2, PLCZ1, PLCD4, PLCE1
